Organism: Trichophyton mentagrophytes (strain ATCC MYA-4681 / CBS 112371) (Arthroderma benhamiae)

Member: L-ornithine N(5)-monooxygenase, gene sidA, UniProt D4AU57, EC 1.14.13.196
  L-ornithine + NADPH + O2 = N(5)-hydroxy-L-ornithine + NADP(+) + H2O [RHEA:41508]
  L-ornithine + NADH + O2 = N(5)-hydroxy-L-ornithine + NAD(+) + H2O [RHEA:41512]
  Cofactors: FAD
  Function: L-ornithine N(5)-monooxygenase; part of the siderophore biosynthetic pathway (PubMed:26960149). Arthroderma benhamiae produces 2 types of extracellular siderophores, ferrichrome C and ferricrocin (PubMed:26960149). The biosynthesis of these siderophores depends on the hydroxylation of ornithine to N(5)-hydroxyornithine, catalyzed by the monooxygenase sidA (PubMed:26960149). The structure of ferricrocin differs from ferrichrome C only by a serine for alanine substitution and the assembly of both siderophores is suggested to be performed by the nonribosomal peptide synthase (NRPS) sidC (PubMed:26960149).
  Evidence for the pathway: curator inference (PMID:26960149)
Member: Nonribosomal peptide synthetase sidC, gene sidC, UniProt D4AU56, EC 6.3.2.-
  Function: Nonribosomal peptide synthetase; part of the siderophore biosynthetic pathway (PubMed:26960149). Arthroderma benhamiae produces 2 types of extracellular siderophores, ferrichrome C and ferricrocin (PubMed:26960149). The biosynthesis of these siderophores depends on the hydroxylation of ornithine to N(5)-hydroxyornithine, catalyzed by the monooxygenase sidA (PubMed:26960149). The structure of ferricrocin differs from ferrichrome C only by a serine for alanine substitution and the assembly of both siderophores is suggested to be performed by the nonribosomal peptide synthase (NRPS) sidC (PubMed:26960149).
  Evidence for the pathway: curator inference (PMID:26960149)

Pathway: Siderophore biosynthesis in Trichophyton mentagrophytes (strain ATCC MYA-4681 / CBS 112371) (Arthroderma benhamiae).
